OR1E2
Organism: Homo sapiens
Identifier: P47887
Protein name: Olfactory receptor 1E2

Regulation collected from pathway and interaction resources:
E2F4 (Transcription factor E2F4) regulates transcription of OR1E2 [HTRIdb; PMID 17531812]

Intercellular roles and location: cell surface, extracellular, plasma membrane, plasma membrane transmembrane, receptor, transmembrane